Regulon: Phr regulon
Organism: Pyrococcus furiosus DSM 3638
Source: RegPrecise 3
Regulator type: Transcription factor
Regulation mode: repressor
Size: 17 genes in 14 operons
Method: comparative genomics reconstruction; positions are relative to the first gene's start codon
Biological process: Heat shock response
Regulator family: ArsR
Regulator locus tag: PF1790
Regulog: Phr - Thermococcales

Regulated operons:
Operon cas2
  Sites: TTTCGTAACAAGTAAATAGTAAA at -164 (score 4.7); AATACTAACTTTGAGTTACTAAA at -125 (score 5)
  cas2 (PF1117): CRISPR-associated protein Cas2
Operon PF1931-PF1932
  Site: TATAGTATATTGAAGTTAGTAAA at -54 (score 4.6)
  PF1931: RecA-superfamily ATPase
  PF1932: Conserved hypothetical protein
Operon PF0239
  Site: TTTAGTTACCTATTGTAAATGAT at -18 (score 5.2)
  PF0239: Conserved hypothetical protein
Operon PF1042
  Site: TTTAAGCACTAAAAGTTATTAAA at -38 (score 5.8)
  PF1042: Conserved hypothetical protein (Have distant homology to the Chromosome partition protein Smc)
Operon PF0624
  Site: TTTATATACTTTTTGTTACTAAA at -45 (score 6)
  PF0624: Conserved hypothetical protein
Operon impD
  Site: TTTATTAACCAAAGTTTACTAAA at -93 (score 6)
  impD (PF0321): Inosine monophosphate dehydrogenase
Operon phr
  Site: TTTACTTACAATATGTTAGAAAA at -44 (score 6)
  phr (PF1790): Heat shock response regulator Phr, ArsR family
Operon tip49
  Site: TTTAATAACAAAATGGAACAAAA at -42 (score 5.7)
  tip49 (PF1847): TBP-interacting protein TIP49
Operon vat
  Site: TTTAGTAACCATTGGTAATCAAA at -41 (score 6.3)
  vat (PF1882): ATPase, AAA+ family
Operon hsp20
  Site: TTTAATAACTAATGGTAACCAAA at -43 (score 6.3)
  hsp20 (PF1883): Small heat shock protein 20
Operon inoS
  Sites: TTTATAAACCAAAGTTACTTAAA at -119 (score 5.2); TTTTGTCTATAAAAGTTAATAAA at -66 (score 5)
  inoS (PF1616): Inositol-1-phosphate synthase (EC 5.5.1.4)
Operon PF1488-PF1489
  Sites: TTTTCTCACCAAATGATTTAAAA at -59 (score 5); TTTAATAACAAATGGTGAAGAAA at -25 (score 5.9)
  PF1488: Conserved hypothetical protein
  PF1489: Conserved hypothetical protein
Operon PF0015-PF0014
  Site: TTTAATAACCTTTTGGAACTAAA at -41 (score 6)
  PF0015: Predicted chaperone
  PF0014: Conserved hypothetical protein
Operon PF1291
  Site: TTTAGTTAATTTTGGTAAGAAAA at -39 (score 5.6)
  PF1291: Putative metallophosphoesterase
